Organism: Saccharomyces cerevisiae S288C
EC: 4.1.1.15
Copies in the complex: 8

Reactions catalysed
L-Aspartic acid + Hydrogen Ion => Carbon dioxide + β-alanine

Enzyme or complex: aspartate 1-decarboxylase (Glutamate decarboxylase, GAD1, UniProt Q04792)